NagR regulon
Roseiflexus sp. RS-1, RegPrecise 3

Biological process: N-acetylglucosamine utilization
Effector: N-acetylglucosamine
Regulator family: ROK
Regulator locus tag: RoseRS_4247
Regulog: NagR - Chloroflexia
Regulator type: Transcription factor
Size: 2 genes in 1 operons
Method: comparative genomics reconstruction; positions are relative to the first gene's start codon

Regulated operons:
- nagR-Rcas_0478. Site: TTGTCAGTTCACTGAACTAATGA at -126 (score 6.7). Genes: nagR (RoseRS_4247): Predicted N-acetyl-glucosamine repressor, ROK family; Rcas_0478 (RoseRS_4248): Predicted N-acetylglucosamine ABC transporter, sugar-binding component.
